EC 2.4.1.129: peptidoglycan glycosyltransferase (BRENDA) (part 4 of 4)
Reaction: [GlcNAc-(1->4)-Mur2Ac(oyl-L-Ala-gamma-D-Glu-L-Lys-D-Ala-D-Ala)]n-diphosphoundecaprenol + GlcNAc-(1->4)-Mur2Ac(oyl-L-Ala-gamma-D-Glu-L-Lys-D-Ala-D-Ala)-diphosphoundecaprenol = [GlcNAc-(1->4)-Mur2Ac(oyl-L-Ala-gamma-D-Glu-L-Lys-D-Ala-D-Ala)]n+1-diphosphoundecaprenol + undecaprenyl diphosphate

Subunits:
- domain architecture of PBP1a; Streptococcus pneumoniae [Tsui 2016]
- enzyme is prersent as a monomer and as a dimer; Escherichia coli [Van Heijenoort 2001]
- x * 60000, SDS-PAGE; Escherichia coli [Ishino 1981]
- x * 62200, His-tagged enzyme, SDS-PAGE; Pseudomonas aeruginosa [de Leon 2010]
- x * 62856, calculated from amino acid sequence; Pseudomonas aeruginosa [de Leon 2010]
- x * 90000, Escherichia coli penicillin binding protein 1B alpha, beta or gamma; Escherichia coli [Nakagawa 1984]

Molecular weight:
- 60000 Da (x * 60000, SDS-PAGE); Escherichia coli [Ishino 1981]
- 61000 Da (gel filtration); Priestia megaterium [Taku 1982]
- 62200 Da (x * 62200, His-tagged enzyme, SDS-PAGE); Pseudomonas aeruginosa [de Leon 2010]
- 62856 Da (x * 62856, calculated from amino acid sequence); Pseudomonas aeruginosa [de Leon 2010]
- 90000 Da (x * 90000, Escherichia coli penicillin binding protein 1B alpha, beta or gamma); Escherichia coli [Nakagawa 1984]

pH optimum:
- 7-8.2; Micrococcus luteus [Park 1984]
- 7-9 (broad, in the presence of 0.1% deoxycholate); Escherichia coli [Nakagawa 1984]
- 7.2-7.5; Staphylococcus aureus [Park 1984]
- 7.5 (assay at); Staphylococcus aureus, Escherichia coli [Bury 2015, Mesleh 2016, Egan 2016]
- 8 (assay at); Staphylococcus aureus [Mesleh 2016]
- 8.5 (Tris-HCl buffer without deoxycholate); Escherichia coli [Nakagawa 1984]

pH range:
- 7.5; Staphylococcus aureus [Terrak 2006]

Temperature optimum:
- 20 °C (assay at); Staphylococcus aureus [Mesleh 2016]
- 22 °C (assay at room temperature); Escherichia coli [Egan 2016]
- 25 °C (assay at); Staphylococcus aureus, Escherichia coli [Mesleh 2016]
- 37 °C; Escherichia coli [Nakagawa 1984]

Temperature range:
- 20-45 °C (about 60% of maximal activity at 20°C and about half-maximal activity at 45°C); Escherichia coli [Nakagawa 1984]

pI:
- 9.6 (calculated from amino acid sequence); Pseudomonas aeruginosa [de Leon 2010]

Thermal stability:
- 37-42 °C (wild type PBP1b is expressed in stable form at 37°C and 42°C); Escherichia coli [Terrak 2008b]
- 60 °C (up to 87% loss of activity within 10 min); Escherichia coli [Nakagawa 1984]

Storage:
- -80°C, in concentrated PEG 6000 solution, stable for several months; Escherichia coli [Nakagawa 1984]

Organic solvents:
- organic solvent DMSO is a component of in vitro peptidoglycan synthesis assays making use of its ability to solubilize the lipid II substrate without denaturing enzymes. DMSO at high concentration can potentially affect protein stability and protein-protein interactions. The presence of 20% DMSO severely impairs the interaction of PBP1B with LpoB. In contrast, at lower concentration of Triton X-100 (between 0.02% and 0.08%) the activity of PBP1B can be robustly assayed and its interactions with LpoB, CpoB, TolA and FtsN are maintained. Inhibitory effect of high detergent concentration on the enzyme activity. 25% Dimethylsulfoxide (DMSO) abrogates this detergent effect; Escherichia coli [Egan 2016]

Crystal structure:
- complex of neryl-moenomycin A bound to the peptidoglycan glycosyltransferase domain of PBP1A; Aquifex aeolicus [Yuan 2008]
- hanging-drop vapor-diffusion method. 2.1 A crystal structure of the peptidoglycan glycosyltransferase domain of PBP1A along with biochemical studies suggest a model for processive glycosyltransfer; Aquifex aeolicus [Yuan 2007]
- in complex with moenomycin, sitting drop vapor diffusion method, using 1.2 M sodium formate; Escherichia coli [Sung 2009]
- sitting drop vapor diffusion method, using 100 mM HEPES, pH 7.5, 2 M ammonium sulfate, 20% (v/v) ethylene glycol and 0.28 mM lauryldimethylamine oxide; Staphylococcus aureus [Lovering 2008b]

Cloning:
- a soluble form of Staphylococcus aureus MGT devoid of its membrane anchor, called SauH6-MGT (D68-R268), is expressed in the cytoplasm of Escherichia coli C41 (DE3) strain; Staphylococcus aureus [Terrak 2006]
- activity of PBP1a or PBP1b can be measured in membranes by cloning the PBP into an Escherichia coli ponB::Spcr strain; Escherichia coli [Ramachandran 2006]
- construction of expression plasmids allowing the production of native PBP1B or PBP1B variants with an inactive transpeptidase or transglycosylase domain or both. Overproduction of the inactive PBP1B variants, but not of the active proteins, causes lysis of wild-type cells. Cells became tolerant to lysis by inactive PBP1B at a pH of 5.0; Escherichia coli [Meisel 2003]
- enzyme overexpression in Escherichia coli imp mutant strain; Escherichia coli [Mesleh 2016]
- Escherichia coli structural gene mrcB, recloned from plasmid pLC19-19 to high copy number plasmid pBr322, yielding plasmid pTM13; Escherichia coli [Nakagawa 1984]
- expressed in Escherichia coli BL21(DE3) cells; Bacillus subtilis [Morlot 2010]
- expressed in Escherichia coli BL21(lambdaDE3)-RIL cells; Pseudomonas aeruginosa [de Leon 2010]
- expressed in Escherichia coli Rosetta lambdaDE3 cells; Staphylococcus aureus [Lovering 2008b]
- expressed in Escherichia coli Top10 cells; Brucella melitensis [Bandara 2009]
- expression in Escherichia coli; Neisseria gonorrhoeae [Stefanova 2003]
- gene mrcB, recombinant expression of His6-tagged PBP1b (residues 58-604) in Escherichia coli; Escherichia coli [Wang 2020]
- gene mtgA, recombinant expression of wild-type and mutant enzymes; Staphylococcus aureus [Bury 2015]
- gene pbp2A, recombinant expression of FLAG-tagged wild-type and mutant enzymes in Streptococcus pneumoniae strain D39 DELTAcps/DELTAmltG obtained from strain IU7260; Streptococcus pneumoniae [Tsui 2016]
- gene penA or pbp2B, genotyping, recombinant expression in Streptococcus pneumoniae strain IU1824, i.e. D39 DELTAcps; Streptococcus pneumoniae [Tsui 2016]
- overexpression and characterization of the glycosyltransferase module of PBP1b. The isolated module can be overexpressed at significantly higher levels than the full-length protein; Escherichia coli [Barrett 2004]
- overexpression of His-tagged enzyme in Escherichia coli strain BL21 pDML924; Escherichia coli [Egan 2016]
- PBP4 was not functional in Escherichia coli; Listeria monocytogenes [Zawadzka-Skomial 2006]
- recombinant expression of His-tagged wild-type MtgA and point mutants as well as MtgA (D68-R269) mutant lacking the transmembrane segment in Escherichia coli; Staphylococcus aureus [Dahmane 2018]
- wild type and mutant enzymes are expressed in Escherichia coli BL21(DE3) cells; Escherichia coli [Terrak 2008b]

Purification:
- 3 isozymes; Escherichia coli [Nakagawa 1984]
- expression of the soluble form of the glycosyltransferase domain of PBP1a in Escherichia coli; Thermotoga maritima [Offant 2006]
- gene mrcB, recombinant His-tagged PBP1B from Escherichia coli strain BL21 pDML924 membrane fraction by ultracentrifugation, nickel affinity chromatography, dialysis, and tag cleavage by thrombin, followed by dialysis, cation exchange chromatography and again diaylsis, method overview; Escherichia coli [Egan 2016]
- Ni2+-affinity column chromatography, gel filtration, and Mono Q ion-exchange chromatography; Staphylococcus aureus [Lovering 2008b]
- Ni2+-agarose column chromatography; Bacillus subtilis [Morlot 2010]
- Ni2+-NTA agarose column chromatography; Pseudomonas aeruginosa [de Leon 2010]
- Ni2+-Sepharose column chromatography; Escherichia coli [Terrak 2008b]
- nickel chelation column chromatography and Superdex 200 gel filtration; Escherichia coli [Sung 2009]
- partial; Staphylococcus aureus, Micrococcus luteus, Streptococcus pneumoniae [Park 1984, Park 1985]
- penicillin-binding protein 3; Escherichia coli [Ishino 1981]
- recombinant enzyme; Neisseria gonorrhoeae [Stefanova 2003]
- recombinant His-tagged wild-type MtgA and MtgA (D68-R269) mutant from Escherichia coli by nickel affinity chromatography in the presence of 0.7% CHAPS; Staphylococcus aureus [Dahmane 2018]
- recombinant wild-type and mutant enzymes including gel filtration; Staphylococcus aureus [Bury 2015]
- soluble form of Staphylococcus aureus MGT devoid of its membrane anchor, called SauH6-MGT (D68-R268), is expressed in the cytoplasm of Escherichia coli C41 (DE3) strain; Staphylococcus aureus [Terrak 2006]

Application:
- drug development (peptidoglycan glycosyltransferase (PGT) is regarded as a potential drug target for development of antibiotics); Escherichia coli [Wang 2020]
- drug development (the essential function of the enzyme makes it an attractive antimicrobial target); Staphylococcus aureus, Bacillus subtilis [Bury 2015, Wang 2014]
- medicine (PGT activity can be a useful target for antibiotic therapies because the enzymatic site of the enzyme is highly conserved and inhibition of PGT activity results in the inhibition of bacterial growth); Escherichia coli [Mesleh 2016]

Names used:
- bacterial cell wall glycosyltransferase; Staphylococcus aureus, Escherichia coli [Mesleh 2016]
- bifunctional penicillin-binding protein; Staphylococcus aureus, Escherichia coli [Mesleh 2016]
- class A penicillin-binding protein; Escherichia coli, Streptococcus pneumoniae [Terrak 2008a, Tsui 2016]
- class B penicillin-binding protein; Streptococcus pneumoniae [Tsui 2016]
- DD-transpeptidase; Escherichia coli [Egan 2016]
- ftsI; Pseudomonas aeruginosa [de Leon 2010]
- glycosyltransferase/acyltransferase penicillin-binding protein 4; Listeria monocytogenes [Zawadzka-Skomial 2006]
- GTase; Staphylococcus aureus, Escherichia coli [Dahmane 2018, Egan 2016]
- MGT; Escherichia coli, Staphylococcus aureus [Terrak 2008a, Mesleh 2016, Karinou 2019]
- monofunctional glycosyltransferase; Staphylococcus aureus, Escherichia coli [Mesleh 2016]
- mrcB; Escherichia coli [Wang 2020]
- MtgA; Escherichia coli, Staphylococcus aureus [Derouaux 2008, Bury 2015, Dahmane 2018]
- murein synthase; Escherichia coli [Sung 2009]
- PBP; Escherichia coli, Staphylococcus aureus [Chandrakala 2004, Karinou 2019, Egan 2016]
- PBP 1a (isoform); Streptococcus pneumoniae [Izdebski 2008]
- PBP 2b (isoform); Streptococcus pneumoniae [Izdebski 2008]
- PBP 2x (isoform); Streptococcus pneumoniae [Izdebski 2008]
- PBP 3; Neisseria gonorrhoeae, Pseudomonas aeruginosa [Stefanova 2003, de Leon 2010]
- PBP-1A (isoform); Brucella melitensis [Bandara 2009]
- PBP-1B; Escherichia coli [Wang 2020]
- PBP-1B (isoform); Brucella melitensis [Bandara 2009]
- PBP-1C (isoform); Brucella melitensis [Bandara 2009]
- PBP-2 (isoform); Brucella melitensis [Bandara 2009]
- PBP1 (isoform); Bacillus subtilis [Lovering 2008a]
- PBP1a; Thermotoga maritima, Escherichia coli, Aquifex aeolicus [Offant 2006, Zhang 2007, Yuan 2007, Yuan 2008, Lovering 2008a, Perlstein 2010, Mesleh 2016]
- PBP1a (isoform); Escherichia coli, Helicobacter pylori, Aquifex aeolicus, Caulobacter vibrioides [Terrak 2008a, Lovering 2008a, Wang 2008, Derouaux 2008]
- PBP1a (the enzyme has both transglycosylase and transpeptidase activity); Escherichia coli [Ramachandran 2006]
- PBP1b; Escherichia coli [Barrett 2004, Garneau 2004, Meisel 2003, Bertsche 2005, Zhang 2007, Terrak 2008b, Sung 2009, Mesleh 2016, Egan 2015, Wang 2020, Egan 2016]
- PBP1b (isoform); Escherichia coli [Terrak 2008a, Lovering 2008a, Wang 2008, Derouaux 2008]
- PBP1b (the enzyme has both transglycosylase and transpeptidase activity); Escherichia coli [Ramachandran 2006]
- PBP1c; Escherichia coli [Mesleh 2016]
- PBP1c (isoform); Escherichia coli [Terrak 2008a]
- PBP2; Staphylococcus aureus, Bacillus subtilis [Terrak 2008a, Lovering 2008a, Lovering 2008b, Wang 2014]
- PBP2 (isoform); Escherichia coli, Cereibacter sphaeroides, Caulobacter vibrioides, Staphylococcus aureus [Lovering 2008a, Wang 2008]
- PBP2A; Streptococcus pneumoniae [Tsui 2016]
- PBP2A (isoform); Bacillus subtilis, Caulobacter vibrioides, Enterococcus faecalis [Lovering 2008a, Wang 2008]
- PBP2b; Streptococcus pneumoniae [Tsui 2016]
- PBP2b (isoform); Caulobacter vibrioides [Lovering 2008a]
- PBP2c (isoform); Bacillus subtilis [Lovering 2008a]
- PBP2d (isoform); Bacillus subtilis [Lovering 2008a]
- PBP3; Haemophilus influenzae [Shuel 2009]
- PBP3 (isoform); Bacillus subtilis, Escherichia coli [Lovering 2008a, Derouaux 2008]
- PBP4; Listeria monocytogenes [Zawadzka-Skomial 2006]
- PBP4 (isoform); Bacillus subtilis [Lovering 2008a]
- PBP7 (isoform); Escherichia coli [Lovering 2008a]
- PBP8 (isoform); Escherichia coli [Lovering 2008a]
- PBPA (isoform); Mycobacterium tuberculosis [Lovering 2008a]
- PenA; Streptococcus pneumoniae [Tsui 2016]
- penicillin binding protein; Staphylococcus aureus [Karinou 2019]
- penicillin binding protein 1b; Escherichia coli [Chandrakala 2004]
- penicillin-binding protein; Staphylococcus aureus, Enterococcus faecalis, Streptococcus pneumoniae, Escherichia coli, Brucella melitensis [Terrak 2008a, Izdebski 2008, Wang 2008, Derouaux 2008, Bandara 2009, Egan 2016]
- penicillin-binding protein 1a; Thermotoga maritima [Offant 2006]
- penicillin-binding protein 1a (the enzyme has both transglycosylase and transpeptidase activity); Escherichia coli [Ramachandran 2006]
- penicillin-binding protein 1B; Escherichia coli [Garneau 2004, Meisel 2003, Terrak 1999, Fraipont 2006, Terrak 2008b, Egan 2015, Wang 2020]
- penicillin-binding protein 1B (bifunctional transglycosylase); Escherichia coli [Sung 2009]
- penicillin-binding protein 1B (the enzyme has both transglycosylase and transpeptidase activity); Escherichia coli [Ramachandran 2006]
- penicillin-binding protein 2; Staphylococcus aureus, Bacillus subtilis [Wang 2014]
- penicillin-binding protein 2 (bifunctional peptidoglycan glycosyltransferase/transpeptidase); Staphylococcus aureus [Lovering 2008b]
- penicillin-binding protein 3; Neisseria gonorrhoeae, Haemophilus influenzae, Pseudomonas aeruginosa [Stefanova 2003, Shuel 2009, de Leon 2010]
- peptidoglycan glycosyltransferase; Staphylococcus aureus [Dahmane 2018]
- peptidoglycan transglycosylase; Staphylococcus aureus, Escherichia coli [Mesleh 2016]
- PGT; Aquifex aeolicus, Staphylococcus aureus, Escherichia coli, Enterococcus faecalis [Yuan 2008, Wang 2008, Perlstein 2010, Mesleh 2016, Wang 2020]
- SgtB; Staphylococcus aureus [Dahmane 2018, Karinou 2019]
- SpoIID; Bacillus subtilis [Morlot 2010]

References:
[Taku 1982] Taku, A.; Stuckey, M.; Fan, D.P. Purification of the peptidoglycan transglycosylase of Bacillus megaterium (1982), J. Biol. Chem., 257, 5018-5022.
[Ishino 1981] Ishino, F.; Matsuhashi, M. Peptidoglycan synthetic enzyme activities of highly purified penicillin-binding protein 3 in Escherichia coli: a septum-forming reaction sequence (1981), Biochem. Biophys. Res. Commun., 101, 905-911.
[Park 1984] Park, W.; Matsuhashi, M. Staphylococcus aureus and Micrococcus luteus peptidoglycan transglycosylases that are not penicillin-binding proteins (1984), J. Bacteriol., 157, 538-544.
[Nakagawa 1984] Nakagawa, J.; Tamaki, S.; Tomioka, S.; Matsuhashi, M. Functional biosynthesis of cell wall peptidoglycan by polymorphic bifunctional polypeptides. Penicillin-binding protein 1Bs of Escherichia coli with activities of transglycosylase and transpeptidase (1984), J. Biol. Chem., 259, 13937-13946.
[Park 1985] Park, W.; Seto, H.; Hakenbeck, R.; Matsuhashi, M. Major peptidoglycan transglycosylase activity in Streptococcus pneumoniae that is not a penicillin-binding protein (1985), FEMS Microbiol. Lett., 27, 45-48.
[Van Heijenoort 2001] Van Heijenoort, J. Formation of the glycan chains in the synthesis of bacterial peptidoglycan (2001), Glycobiology, 11, 25R-36R.
[Chandrakala 2004] Chandrakala, B.; Shandil, R.K.; Mehra, U.; Ravishankar, S.; Kaur, P.; Usha, V.; Joe, B.; deSousa, S.M. High-throughput screen for inhibitors of transglycosylase and/or transpeptidase activities of Escherichia coli penicillin binding protein 1b (2004), Antimicrob. Agents Chemother., 48, 30-40.
[Stefanova 2003] Stefanova, M.E.; Tomberg, J.; Olesky, M.; Holtje, J.V.; Gutheil, W.G.; Nicholas, R.A. Neisseria gonorrhoeae penicillin-binding protein 3 exhibits exceptionally high carboxypeptidase and beta-lactam binding activities (2003), Biochemistry, 42, 14614-14625.
[Barrett 2004] Barrett, D.S.; Chen, L.; Litterman, N.K.; Walker, S. Expression and characterization of the isolated glycosyltransferase module of Escherichia coli PBP1b (2004), Biochemistry, 43, 12375-12381.
[Garneau 2004] Garneau, S.; Qiao, L.; Chen, L.; Walker, S.; Vederas, J.C. Synthesis of mono- and disaccharide analogs of moenomycin and lipid II for inhibition of transglycosylase activity of penicillin-binding protein 1b (2004), Bioorg. Med. Chem., 12, 6473-6494.
[Meisel 2003] Meisel, U.; Holtje, J.V.; Vollmer, W. Overproduction of inactive variants of the murein synthase PBP1B causes lysis in Escherichia coli (2003), J. Bacteriol., 185, 5342-5348.
[Bertsche 2005] Bertsche, U.; Breukink, E.; Kast, T.; Vollmer, W. In vitro murein (peptidoglycan) synthesis by dimers of the bifunctional transglycosylase-transpeptidase PBP1B from Escherichia coli (2005), J. Biol. Chem., 280, 38096-38101.
[Terrak 1999] Terrak, M.; Ghosh, T.G.; van Heijenoort, J.; et al. The catalytic, glycosyl transferase and acyl transferase modules of the cell wall peptidoglycan-polymerizing penicillin-binding protein 1b of Escherichia coli (1999), Mol. Microbiol., 34, 350-364.
[Ramachandran 2006] Ramachandran, V.; Chandrakala, B.; Kumar, V.P.; Usha, V.; Solapure, S.M.; de Sousa, S.M. Screen for inhibitors of the coupled transglycosylase-transpeptidase of peptidoglycan biosynthesis in Escherichia coli (2006), Antimicrob. Agents Chemother., 50, 1425-1432.
[Fraipont 2006] Fraipont, C.; Sapunaric, F.; Zervosen, A.; Auger, G.; Devreese, B.; Lioux, T.; Blanot, D.; Mengin-Lecreulx, D.; Herdewijn, P.; van Beeumen, J.; Frere, J.M.; Nguyen-Disteche, M. Glycosyl transferase activity of the Escherichia coli penicillin-binding protein 1b: specificity profile for the substrate (2006), Biochemistry, 45, 4007-4013.
[Offant 2006] Offant, J.; Michoux, F.; Dermiaux, A.; Biton, J.; Bourne, Y. Functional characterization of the glycosyltransferase domain of penicillin-binding protein 1a from Thermotoga maritima (2006), Biochim. Biophys. Acta, 1764, 1036-1042.
[Zhang 2007] Zhang, Y.; Fechter, E.J.; Wang, T.A.; Barrett, D.; Walker, S.; Kahne, D.E. Synthesis of heptaprenyl-lipid IV to analyze peptidoglycan glycosyltransferases (2007), J. Am. Chem. Soc., 129, 3080-3081.
[Zawadzka-Skomial 2006] Zawadzka-Skomial, J.; Markiewicz, Z.; Nguyen-Disteche, M.; Devreese, B.; Frere, J.M.; Terrak, M. Characterization of the bifunctional glycosyltransferase/acyltransferase penicillin-binding protein 4 of Listeria monocytogenes (2006), J. Bacteriol., 188, 1875-1881.
[Terrak 2006] Terrak, M.; Nguyen-Disteche, M. Kinetic characterization of the monofunctional glycosyltransferase from Staphylococcus aureus (2006), J. Bacteriol., 188, 2528-2532.
[Yuan 2007] Yuan, Y.; Barrett, D.; Zhang, Y.; Kahne, D.; Sliz, P.; Walker, S. Crystal structure of a peptidoglycan glycosyltransferase suggests a model for processive glycan chain synthesis (2007), Proc. Natl. Acad. Sci. USA, 104, 5348-5353.
[Yuan 2008] Yuan, Y.; Fuse, S.; Ostash, B.; Sliz, P.; Kahne, D.; Walker, S. Structural analysis of the contacts anchoring moenomycin to peptidoglycan glycosyltransferases and implications for antibiotic design (2008), ACS Chem. Biol., 3, 429-436.
[Terrak 2008a] Terrak, M. Peptidoglycan glycosyltransferase inhibition: New perspectives for an old target (2008), Anti-Infect. Agents Med. Chem., 7, 180-192.
[Izdebski 2008] Izdebski, R.; Rutschmann, J.; Fiett, J.; Sadowy, E.; Gniadkowski, M.; Hryniewicz, W.; Hakenbeck, R. Highly variable penicillin resistance determinants PBP 2x, PBP 2b, and PBP 1a in isolates of two Streptococcus pneumoniae clonal groups, Poland23F-16 and Poland6B-20 (2008), Antimicrob. Agents Chemother., 52, 1021-1027.
[Lovering 2008a] Lovering, A.L.; Gretes, M.; Strynadka, N.C. Structural details of the glycosyltransferase step of peptidoglycan assembly (2008), Curr. Opin. Struct. Biol., 18, 534-543.
[Shuel 2009] Shuel, M.L.; Tsang, R.S. Canadian beta-lactamase-negative Haemophilus influenzae isolates showing decreased susceptibility toward ampicillin have significant penicillin binding protein 3 mutations (2009), Diagn. Microbiol. Infect. Dis., 63, 379-383.
[Wang 2008] Wang, T.S.; Manning, S.A.; Walker, S.; Kahne, D. Isolated peptidoglycan glycosyltransferases from different organisms produce different glycan chain lengths (2008), J. Am. Chem. Soc., 130, 14068-14069.
[Perlstein 2010] Perlstein, D.; Wang, T.; Doud, E.; Kahne, D.; Walker, S. The role of the substrate lipid in processive glycan polymerization by the peptidoglycan glycosyltransferases (2010), J. Am. Chem. Soc., 132, 48-49.
[Derouaux 2008] Derouaux, A.; Wolf, B.; Fraipont, C.; Breukink, E.; Nguyen-Disteche, M.; Terrak, M. The monofunctional glycosyltransferase of Escherichia coli localizes to the cell division site and interacts with penicillin-binding protein 3, FtsW, and FtsN (2008), J. Bacteriol., 190, 1831-1834.
[Terrak 2008b] Terrak, M.; Sauvage, E.; Derouaux, A.; Dehareng, D.; Bouhss, A.; Breukink, E.; Jeanjean, S.; Nguyen-Disteche, M. Importance of the conserved residues in the peptidoglycan glycosyltransferase module of the class A penicillin-binding protein 1b of Escherichia coli (2008), J. Biol. Chem., 283, 28464-28470.
[Lovering 2008b] Lovering, A.L.; De Castro, L.; Strynadka, N.C. Identification of dynamic structural motifs involved in peptidoglycan glycosyltransfer (2008), J. Mol. Biol., 383, 167-177.
[Sung 2009] Sung, M.T.; Lai, Y.T.; Huang, C.Y.; Chou, L.Y.; Shih, H.W.; Cheng, W.C.; Wong, C.H.; Ma, C. Crystal structure of the membrane-bound bifunctional transglycosylase PBP1b from Escherichia coli (2009), Proc. Natl. Acad. Sci. USA, 106, 8824-8829.
[Bandara 2009] Bandara, A.; Schurig, G.; Sriranganathan, N.; Prasad, R.; Boyle, S. The putative penicillin-binding proteins 1 and 2 are important for viability, growth and cell morphology of Brucella melitensis (2009), Vet. Microbiol., 133, 387-393.
[Morlot 2010] Morlot, C.; Uehara, T.; Marquis, K.; Bernhardt, T.; Rudner, D. A highly coordinated cell wall degradation machine governs spore morphogenesis in Bacillus subtilis (2010), Genes Dev., 24, 411-422.
[de Leon 2010] de Leon, S.R.; Daniels, K.; Clarke, A.J. Production and purification of the penicillin-binding protein 3 from Pseudomonas aeruginosa (2010), Protein Expr. Purif., 73, 177-183.
[Bury 2015] Bury, D.; Dahmane, I.; Derouaux, A.; Dumbre, S.; Herdewijn, P.; Matagne, A.; Breukink, E.; Mueller-Seitz, E.; Petz, M.; Terrak, M. Positive cooperativity between acceptor and donor sites of the peptidoglycan glycosyltransferase (2015), Biochem. Pharmacol., 93, 141-150.
[Wang 2014] Wang, Y.; Chan, F.Y.; Sun, N.; Lui, H.K.; So, P.K.; Yan, S.C.; Chan, K.F.; Chiou, J.; Chen, S.; Abagyan, R.; Leung, Y.C.; Wong, K.Y. Structure-based design, synthesis, and biological evaluation of isatin derivatives as potential glycosyltransferase inhibitors (2014), Chem. Biol. Drug Des., 84, 685-696.
[Mesleh 2016] Mesleh, M.F.; Rajaratnam, P.; Conrad, M.; Chandrasekaran, V.; Liu, C.M.; Pandya, B.A.; Hwang, Y.S.; Rye, P.T.; Muldoon, C.; Becker, B.; Zuegg, J.; Meutermans, W.; Moy, T.I. Targeting bacterial cell wall peptidoglycan synthesis by inhibition of glycosyltransferase activity (2016), Chem. Biol. Drug Des., 87, 190-199.
[Egan 2015] Egan, A.J.; Biboy, J.; vant Veer, I.; Breukink, E.; Vollmer, W. Activities and regulation of peptidoglycan synthases (2015), Philos. Trans. R. Soc. Lond. B Biol. Sci., 370, 20150031.
[Dahmane 2018] Dahmane, I.; Montagner, C.; Matagne, A.; Dumbre, S.; Herdewijn, P.; Terrak, M. Peptidoglycan glycosyltransferase-ligand binding assay based on tryptophan fluorescence quenching (2018), Biochimie, 152, 1-5 .
[Wang 2020] Wang, Y.; Cheong, W.L.; Liang, Z.; So, L.Y.; Chan, K.F.; So, P.K.; Chen, Y.W.; Wong, W.L.; Wong, K.Y. Hydrophobic substituents on isatin derivatives enhance their inhibition against bacterial peptidoglycan glycosyltransferase activity (2020), Bioorg. Chem., 97, 103710 .
[Karinou 2019] Karinou, E.; Schuster, C.F.; Pazos, M.; Vollmer, W.; Gruendling, A. Inactivation of the monofunctional peptidoglycan glycosyltransferase SgtB allows Staphylococcus aureus to survive in the absence of lipoteichoic acid (2019), J. Bacteriol., 201, e00574-18 .
[Egan 2016] Egan, A.J.; Vollmer, W. Continuous fluorescence assay for peptidoglycan glycosyltransferases (2016), Methods Mol. Biol., 1440, 171-184 .
[Tsui 2016] Tsui, H.C.; Zheng, J.J.; Magallon, A.N.; Ryan, J.D.; Yunck, R.; Rued, B.E.; Bernhardt, T.G.; Winkler, M.E. Suppression of a deletion mutation in the gene encoding essential PBP2b reveals a new lytic transglycosylase involved in peripheral peptidoglycan synthesis in Streptococcus pneumoniae D39 (2016), Mol. Microbiol., 100, 1039-1065 .